Pathway: S-adenosyl-L-methionine biosynthesis
Organism: Bacillus cereus (strain ATCC 10987 / NRS 248)

Class: Amino-acid biosynthesis

Sub-pathway: S-adenosyl-L-methionine from L-methionine
Step 1 of 1: S-adenosylmethionine synthase, gene metK (BCE_4914), UniProt Q72YV6, EC 2.5.1.6
  L-methionine + ATP + H2O = S-adenosyl-L-methionine + phosphate + diphosphate [RHEA:21080]
  Cofactors: Mg(2+), K(+)
  Location: Cytoplasm
  Function: Catalyzes the formation of S-adenosylmethionine (AdoMet) from methionine and ATP. The overall synthetic reaction is composed of two sequential steps, AdoMet formation and the subsequent tripolyphosphate hydrolysis which occurs prior to release of AdoMet from the enzyme.
  Evidence for the pathway: by sequence model
